Model to illustrate the proapoptotic potential of SARM following T-cell immune response
T-cell death following immune activation is mediated by mitochondria-localized SARM. P Panneerselvam, et al. Cell Death Differ. 2013 Mar;20(3):478-489. PMC3569988, F8

A model to illustrate the proapoptotic potential of SARM following T-cell immune response. Antigen presenting cells (APC) present the epitopes of the foreign pathogens to the T cells. Antigen-specific T cells undergo clonal expansion and differentiate into effector T cells. These T cells mediate pathogen clearance. Later, apoptosis specifically contracts the expanded T cells in a well-orchestrated manner. Our influenza infection mouse model demonstrates the proapoptotic function of SARM during T-cell contraction. SARM expression is significantly decreased during activation-induced T-cell clonal expansion to support proliferation. During T-cell contraction, SARM is elevated and it acts proapoptotically via intrinsic pathway. SARM seems to oppose the survival signal mediated by ERK phosphorylation, and modulates the levels of the anti-apoptotic Bcl-xL, leading to the loss of mitochondrial integrity via BAX BAK and ROS. The release of the mitochondrial content leads to activation of the initiator caspase-9 and effector caspase-3. Activated caspases cause apoptosis, thereby bringing down the number of T cells. Failure of T-cell contraction may result in lymphoproliferative diseases and autoimmunity. Coincidently, the expression of proapoptotic SARM is reduced in NK/T lymphoma tissues compared with the healthy cells
